ACAT1 (Homo sapiens): relations recorded in Comparative Toxicogenomics Database
Pathway Commons computed the links between genes from records about chemicals. Many just mean that two genes share a chemical or a treatment in the cited papers.

ACAT1 has its expression controlled by GBA1; INS [PMID 28628672]; KNG1 [PMID 23454145].
ACAT1 has its state changed by AQP7 [PMID 11972053, 32406909]; AQP9 [PMID 11972053, 19341753, 32406909]; AS3MT [PMID 28537708, 32406909]; CTSL [PMID 23968587, 32406909]; GSTO1 [PMID 16930657, 32406909]; OGA; PNP [PMID 12928150, 19248796, 32406909]; SLCO1B1 [PMID 16479312, 32406909].
ACAT1 is affected by 2-(2-amino-3-methoxyphenyl)chromen-4-one [PMID 16157345]; 3-isobutyl-1-methyl-7H-xanthine [PMID 28628672]; 4,4'-sulfonyldiphenol [PMID 28628672]; 7-ketocholesterol [PMID 23454145]; Arsenic Trioxide [PMID 22521957]; Bisphenol B [PMID 34186270]; GDP-beta-S [PMID 16157345]; GW 4064 [PMID 30611723]; N(alpha)-methyl-L-tryptophan [PMID 31054353]; PP2 [PMID 16157345]; Resveratrol [PMID 26027833]; Rosiglitazone [PMID 15381068]; aristolochic acid A [PMID 33212167]; arsenite(3-) [PMID 32406909]; atrazine [PMID 22378314]; benzo[a]pyrene [PMID 19770486, 32234424]; bisphenol A [PMID 34186270, 37567409]; bisphenol F [PMID 28628672, 34186270]; cadmium dichloride [PMID 24527689]; chenodeoxycholic acid [PMID 27174168]; cisplatin [PMID 27392435]; copper(II) sulfate [PMID 19549813]; crocidolite asbestos [PMID 29523930]; cyclosporin A [PMID 19770486, 20106945, 23830897]; dexamethasone [PMID 28628672].
ACAT1 is affected by dicrotophos [PMID 28302478]; doxorubicin [PMID 29803840]; enzyme inhibitor [PMID 23301498]; farnesol [PMID 30611723]; fenofibrate [PMID 24752549]; haloperidol [PMID 34122009]; indometacin [PMID 28628672]; isobutanol [PMID 29432896]; ivermectin [PMID 32959892]; oleic acid [PMID 30611723]; oligomycin [PMID 23454145]; paracetamol [PMID 25704631, 29067470]; perfluorooctanoic acid [PMID 26879310, 34958885]; picoxystrobin [PMID 33512557]; pioglitazone [PMID 15381068]; platycodin D [PMID 16626693]; potassium dichromate [PMID 18332044]; quercetin [PMID 21632981]; rotenone [PMID 23454145]; rottlerin [PMID 16157345]; sarpogrelate [PMID 16157345]; serotonin [PMID 16157345]; stigmasterol [PMID 23454145]; temozolomide [PMID 31758290]; titanium dioxide [PMID 30910687].
ACAT1 is affected by tunicamycin [PMID 22378314]; urethane [PMID 28818685]; valproic acid [PMID 23179753, 24489787, 25979313, 29154799].
ACAT1 is in a complex with G3BP1.